One subsystem of OptFlux repository model iOD907, a genome-scale metabolic model of Kluyveromyces lactis NRRL Y-1140: 4 reactions and 4 genes.

- C00003 NAD+ + C00143 5,10-Methylenetetrahydrofolate <=> C00445 5,10-Methenyltetrahydrofolate + C00004 NADH in the cytoplasmic. R01218 C3 (5,10-Methylenetetrahydrofolate+NAD+<=>5,10-Methenyltetrahydrofolate+NADH) (EC 1.5.1.15), encoded by MTD1_KLULA_KLLA0A07953g.
- C00001 H2O + C00445 5,10-Methenyltetrahydrofolate + C03838 5'-Phosphoribosylglycinamide => C04376 5'-Phosphoribosyl-N-formylglycinamide + C00101 Tetrahydrofolate + C00080 H+ in the cytoplasmic. R04326 C3 (5'-Phosphoribosylglycinamide+5,10-Methenyltetrahydrofolate+H2O=>5'-Phosphoribosyl-N-formylglycinamide+Tetrahydrofolate+H+) (EC 2.1.2.2), encoded by ADE8_KLULA_KLLA0A02211g.
- C03479_Folinic acid_C20H23N7O7 + C00080 H+ => C00445 5,10-Methenyltetrahydrofolate + C00001 H2O in the cytoplasmic. R02300 C3 (Folinicacid+H+=>5,10-Methenyltetrahydrofolate+H2O) (EC 2.1.2.10), encoded by GCV1_KLULA_KLLA0B06754g.
- C00002 ATP + C00080 H+ + C03479_Folinic acid_C20H23N7O7 => C00445 5,10-Methenyltetrahydrofolate + C00008 ADP + C00009 Orthophosphate in the cytoplasmic. R02301 C3 (ATP+Folinicacid+H+=>ADP+Orthophosphate+5,10-Methenyltetrahydrofolate) (EC 6.3.3.2), encoded by FAU1_KLULA_KLLA0A10285g.

Subsystem: One carbon pool by folate